MNXR183809: reaction in the MetaNetX namespace

Reaction: phenylpropanonitrile + elemental sulfur + sulfate = 2-phenyl-N-(sulfonatooxy)ethanimidothioic acid
Not balanced or not checked.
Compounds:
- phenylpropanonitrile (MNXM101882; chebi:85426), C9H9N, charge 0, SMILES N#CCCC1=CC=CC=C1
- elemental sulfur (MNXM2820; chebi:33403)
- sulfate (MNXM58; chebi:16189), O4S, charge -2, SMILES O=S(=O)([O-])[O-]
- 2-phenyl-N-(sulfonatooxy)ethanimidothioic acid (MNXM164097; metacycM:CPD-19508), C9H10NO4S2, charge -1, SMILES O=S(=O)([O-])O/N=C(\S)CCC1=CC=CC=C1
EC numbers: 4.99.1.M4

The same reaction in each source database:
- ModelSEED rxn41023: 2-(2-phenylethyl)-thiohydroximate-O-sulfate = Sulfate + H+ + Elemental-Sulfur + 2-phenylethyl cyanide
